Ortholog: ATP-binding cassette, subfamily G (WHITE), member 2, SNQ2
KEGG ortholog K08712
Symbol: SNQ2

Pathways:
ABC transporters (map02010)

Functional classification:
KEGG Orthology (KO) > Brite Hierarchies > Protein families: signaling and cellular processes > Transporters
Transporters > ABC transporters, eukaryotic type > ABCG (White) subfamily > ABCG2, 3 subgroups

Genes in model organisms:
Saccharomyces cerevisiae (budding yeast): SNQ2, PDR11, PDR18, AUS1, PDR12

Cross-references:
COG: COG1131 COG0842
TC: 3.A.1.205

References:
Servos J et al. Gene SNQ2 of Saccharomyces cerevisiae, which confers resistance to 4-nitroquinoline-N-oxide and other chemicals, encodes a 169 kDa protein homologous to ATP-dependent permeases. Mol Gen Genet 236:214-8 (1993) PMID:8437567
Cabrito TR et al. The yeast ABC transporter Pdr18 (ORF YNR070w) controls plasma membrane sterol composition, playing a role in multidrug resistance. Biochem J 440:195-202 (2011) doi:10.1042/BJ20110876
Wilcox LJ et al. Transcriptional profiling identifies two members of the ATP-binding cassette transporter superfamily required for sterol uptake in yeast. J Biol Chem 277:32466-72 (2002) doi:10.1074/jbc.M204707200
Piper P et al. The pdr12 ABC transporter is required for the development of weak organic acid resistance in yeast. EMBO J 17:4257-65 (1998) PMID:9687494
